Candidate Homo sapiens genes, from OCR of the figure and alias matching: CXCR2, WNT5A, NLRP3, JAK1, CD80, CD86, LAG3, CD28, HHLA2, YY1

Caption: Key mechanisms underlying resistance to PD-L1 (1). The transcription factor Yin Yang 1 (YY1)-induced upregulation of PD-L1 expression triggers NOD-, LRR- and pyrin domain-containing 3 (NLRP3) inflammasome to promote tumor Wnt5α expression via HSP70-TLR4 signaling, and non-canonical WNT ligands activate the YAP pathway to induce chemokine (C-X-C motif) receptor 2 (CXCR2) ligands, while granulocytic subset of myeloid-derived suppressor cells (PMN-MDSCs) relied on CXCR2 to suppress T-cell function. (2) Loss-of-function mutations in JAK1/2 leads to the paucity of PD-L1 expression. (3) Tumor-suppressing microenvironment. Tumor-associated macrophages (TAMs) promote tumor progression, while Indole 2,3-dioxygenase (IDO) generated by tumors enhances Tregs and MDSCs activity, which suppress immunity. (4) Activation of alternative immune checkpoints. T-cell immunoglobulin mucin 3 (TIM-3) and Lymphocyte activation gene-3 (LAG-3) produced by T-cells impair generation of IFN-γ, which activates T-cells. CTLA-4 demonstrates a higher affinity and avidity in conjunction with CD80 and CD86 than CD28 to antagonize costimulation. VISTA is found to be related to MDSC mainly derived CD33 expression and HHLA2 decreases T-cell proliferation.
Paper: Recent Advancements in the Mechanisms Underlying Resistance to PD-1/PD-L1 Blockade Immunotherapy. Yu Yuan, et al. Cancers (Basel). 2021 Feb;13(4):663. PMC7915065, Figure 2
Pathway figure: Key mechanisms underlying resistance to PD-L1 (1)
